Organism: Homo sapiens
Source: Adhesome, mainclass

Members (16):
- ARHGEF12, ARHGEF2, ARHGEF6, ARHGEF7, BCAR3, CYTH2, DEFA6, DOCK1, ELMO1, RAPGEF1, SOS1, TIAM1, TRIO, VAV1, VAV2, VAV3

Category: GEF